Caption: Cancer cells undergo metabolic re-programming. The glycolytic pathway in normal cells (a) is used to generate pyruvate that enters the citric acid (TCA) cycle in the mitochondria. In cancer cells (b), many of the enzymes of the glycolytic pathway are upregulated and/or activated, although M2 pyruvate kinase activity, which catalyzes the penultimate step in the pathway, is inhibited by tyrosine phosphorylation. Pyruvate produced by PKM2 is preferentially converted to lactate (as catalyzed by lactate dehydrogenase). Elevated glutamine metabolism, through the up-regulation and/or activation of GAC (which converts glutamine to glutamate) and GDH (converting glutamate to α-ketoglutarate), is then essential for ‘feeding’ the TCA cycle in cancer cells. Abbreviations: Glut1, glucose transporter 1; HK, hexokinase; PEP, phosphoenolpyruvate; PKM, pyruvate kinase M; LDH, lactate dehydrogenase; PDH, pyruvate dehydrogenase; AcCoA, acetyl CoA; PTK, protein tyrosine kinase; GAC, glutaminase C; GDH, glutamate dehydrogenase; αKG, α-ketoglutarate. Dashed lines represent multistep pathways; heavy lines represent preferred and/or accelerated pathways.
Paper: Rho GTPases and their roles in cancer metabolism. Kristin F. Wilson, et al. Trends Mol Med. ;19(2):74-82. PMC3607349, F1
Pathway figure: Cancer cells undergo metabolic re-programming
